Angiogenesis during pregnancy: all routes lead to MAPKs
Angiogenesis during pregnancy: all routes lead to MAPKs. Xiang‐Qun Hu, et al. J Physiol. 2017 Jul 15;595(14):4571-4572. PMC5509881, F1

VEGF, oestrogen and its metabolites via interaction with distinct receptors activate the MAPK pathways, leading to endothelial cell proliferation during pregnancy. VEGF‐A interacts with VEGFR‐2 to activate the Ras–MEK–ERK pathway to promote endothelial cell proliferation (Gualandi L & Claesson‐Welsh L. (2011). Signal transduction by vascular endothelial growth factor receptors. Biochem J 437, 169–183). The findings from the Magness laboratory suggest that this pathway is also utilized by 17‐β‐oestradiol (E2β), norepinephrine (NE), epinephrine (Epi), 2‐hydroxyoestradiol (2‐OHE2) and 4‐hydroxyoestradiol (4‐OHE2) in uterine arterial endothelial cells. Exchange protein directly activated by cAMP (EPAC) probably links β2/β3 adrenergic receptors (ARs) to the Ras–MEK–Erk pathway (Borland G, Smith BO & Yarwood SJ. (2009). EPAC proteins transduce diverse cellular actions of cAMP. Br J Pharmacol 158, 70–86.). In addition, E2β, catecholestradiols and catecholamines also stimulate uterine arterial endothelial cell proliferation via activation of p38 mitogen‐activated protein kinase (p38) and c‐Jun N‐terminal kinases (JNK).
